AMP biosynthesis via de novo pathway in Moorella thermoacetica (strain ATCC 39073 / JCM 9320)

Class: Purine metabolism

Sub-pathway: AMP from IMP
Step 1 of 2: Adenylosuccinate synthetase, gene purA (Moth_2309), UniProt Q2RG43, EC 6.3.4.4
  IMP + L-aspartate + GTP = N(6)-(1,2-dicarboxyethyl)-AMP + GDP + phosphate + 2 H(+) [RHEA:15753]
  Cofactors: Mg(2+)
  Location: Cytoplasm
  Evidence for the pathway: by sequence model
